Mouse Gba PMID:23707074
GO-CAM causal activity model. Organism: Mus musculus.

Activities:
1. activity of Gba1 [PMID 23707074]
   is causally upstream of or within step 2 (mitophagy) [PMID 23707074]

2. mitophagy
   part of: autophagy [PMID 23707074]

3. activity of Gba1 [PMID 23707074]
   is causally upstream of or within respiratory electron transport chain [PMID 23707074]

4. activity of Gba1 [PMID 23707074]
   is causally upstream of or within regulation of membrane potential [PMID 23707074]

5. activity of Gba1 [PMID 23707074]
   is causally upstream of or within mitochondrion organization [PMID 23707074] (neurons and astrocytes)

6. activity of Gba1 [PMID 23707074]
   is causally upstream of or within proteasome-mediated ubiquitin-dependent protein catabolic process [PMID 23707074] (alpha-synuclein turnover; neuron)

7. activity of Gba1 [PMID 23707074]
   is causally upstream of or within autophagy [PMID 23707074] (neuron)

Gene products: Gba1